Organism: Xenopus laevis
Source: iPTMnet
Note: the organism is that of the substrates

Substrates (phosphorylation sites) (2):
- cdk1.S (cyclin-dependent kinase 1 S homeolog): Y15 (UniProt); PMID 7749193
- cdk1.L (cyclin-dependent kinase 1 L homeolog): Y15 (UniProt); PMID 7749193

Enzyme: wee2
